4-methylphenol degradation to protocatechuate

Organisms with evidence: Pseudomonas putida, Pseudomonas sp. CBS3, Marinomonas mediterranea MMB-1, Hormoscilla spongeliae SP12, Pseudomonas fluorescens
Source: MetaCyc
The source copy stores no step order; order and directions below are inferred from shared metabolites.

Identifier: PWY-7700
Synonyms: p-cresol degradation to protocatechuate
Pathway class: Toluene Degradation
Part of: toluene degradation III (aerobic) (via p-cresol); superpathway of aerobic toluene degradation
Expected taxonomic range: Pseudomonadota

Steps:
1. 4-methylphenol + H2O + 2 oxidized azurin => 4-hydroxybenzyl alcohol + 2 reduced azurin + 2 H+ (RXN-16204)
   enzyme: 4-methylphenol methyl hydroxylase, gene not recorded (protein α subunit of 4-cresol dehydrogenase)
   enzyme: 4-methylphenol methylhydroxylase [Pseudomonas putida], encoded by pchF (P09788) + pchC (P09787); cofactors: FAD
2. 4-hydroxybenzyl alcohol + 2 oxidized azurin => 4-hydroxybenzaldehyde + 2 reduced azurin + 2 H+ (RXN-16205)
   enzyme: 4-hydroxybenzyl alcohol dehydrogenase [Pseudomonas putida], encoded by pchF (P09788) + pchC (P09787); cofactors: FAD
   enzyme: 4-hydroxybenzyl alcohol dehydrogenase, gene not recorded (protein α subunit of 4-cresol dehydrogenase)
3. 4-hydroxybenzaldehyde + NADP+ + H2O => 4-hydroxybenzoate + NADPH + 2 H+ (EC 1.2.1.96; HYDROXYBENZALDEHYDE-OXIDATION-NADP-RXN)
   enzyme: NADP+-4-hydroxybenzaldehyde dehydrogenase [Pseudomonas putida], encoded by mdlD (Q84DC3)
   enzyme: 4-hydroxybenzaldehyde dehydrogenase [Pseudomonas putida], encoded by pchA (Q59702)
4. 4-hydroxybenzoate + oxygen + NADPH + H+ => protocatechuate + H2O + NADP+ (EC 1.14.13.2; 4-HYDROXYBENZOATE-3-MONOOXYGENASE-RXN)
   enzyme: 4-hydroxybenzoate hydroxylase [Pseudomonas sp. CBS3], encoded by pobA (A5JTM8)
   enzyme: p-hydroxybenzoate hydroxylase [Pseudomonas putida], encoded by pobA (Q9R9T1); cofactors: FAD; inhibited by 4-fluorobenzoate (noncompetitive), 4-aminobenzoate (noncompetitive), protocatechuate (noncompetitive), salicylate (noncompetitive), iodoacetate, p-hydroxymercuribenzoate, 3-hydroxybenzoate (noncompetitive), benzoate (noncompetitive)
   enzyme: 4-hydroxybenzoate 3-monooxygenase [Marinomonas mediterranea MMB-1], encoded by pobA (F2JUE7)
   enzyme: 4-hydroxybenzoate 3-monooxygenase [Hormoscilla spongeliae SP12], encoded by bmp12 (A0A1S6M1N0)
   enzyme: p-hydroxybenzoate hydroxylase [Pseudomonas fluorescens], encoded by pobA (P00438); cofactors: FAD; inhibited by 4-hydroxybenzaldehyde (competitive), 4-coumarate (competitive), chloride, iodide, 4-aminobenzoate (competitive)

Genes (6): pchF, pchC, mdlD, pchA, pobA, bmp12
